Type: protein
Organism: Homo sapiens

Curated causal relations that act on it:
- ERK1/2 (protein family: MAPK3, MAPK1) destabilizes [this protein] by phosphorylation at Ser36 (YLKRPPEsPPIVEEW).
  Evidence (PMID 27452456; Homo sapiens, embryonic stem cell line): ERK1/2 phosphorylates RAM serine-36, targeting it for ubiquitination and proteasomal degradation, ultimately resulting in changes in gene expression associated with loss of pluripotency.
  Evidence (PMID 27452456; Homo sapiens): During differentiation, ERK1/2 phosphorylates RAM serine-36, targeting it for ubiquitination and proteasomal degradation, ultimately resulting in changes in gene expression associated with loss of pluripotency.

Regulated entity: RAMAC
Identifier: Q9BTL3
Protein name: RNA guanine-N7 methyltransferase activating subunit